a peptidoglycan dimer (E. faeciums) (cpd23345) in ModelSEED biochemistry

formula C141H232N22O47P2, charge -2, mass 3048.0; SMILES CC(=O)N[C@H]1[C@H](O[C@H]2[C@H](O[C@H](C)C(=O)NC(C)C(=O)N[C@H](CCC(=O)N[C@@H](CCCCNC(=O)C[C@@H]([NH3+])C(=O)[O-])C(=O)N[C@H](C)C(=O)N[C@H](C)C(N)=O)C(N)=O)[C@@H](NC(C)=O)[C@@H](OP(=O)([O-])OP(=O)([O-])OC/C=C(/C)CC/C=C(/C)CC/C=C(/C)CC/C=C(/C)CC/C=C(/C)CC/C=C(/C)CC/C=C(/C)CC/C=C(/C)CC/C=C(\C)CC/C=C(\C)CCC=C(C)C)O[C@@H]2CO)O[C@H](CO)[C@@H](O[C@@H]2O[C@H](CO)[C@@H](O[C@@H]3O[C@H](CO)[C@@H](O)[C@H](O)[C@H]3NC(C)=O)[C@H](O[C@H](C)C(=O)N[C@@H](C)C(=O)N[C@H](CCC(=O)N[C@@H](CCCCNC(=O)C[C@@H]([NH3+])C(=O)[O-])C(=O)N[C@H](C)C(=O)N[C@H](C)C(N)=O)C(N)=O)[C@H]2NC(C)=O)[C@@H]1O; InChIKey WOZKDGPDKRODSE-JLBKNMFSSA-L

Synonyms: Und-PP-{[beta-D-GlcNAc-(1->4)]-MurNAc-L-Ala-gamma-D-iGln-(6-N-beta-D-Asn)-L-Lys-D-Ala-D-Ala}2; a nascent peptidoglycan dimer (E. faeciums)

MetaCyc CPD-12310

Formed in:
- 2 N-acetylmuramoyl-L-alanyl-D-isoglutaminyl-N-(beta-D-asparaginyl)-L-lysyl-D-alanyl-D-alanine-diphosphoundecaprenyl-N-acetylglucosamine <=> H+ + Bactoprenyl diphosphate + a peptidoglycan dimer (E. faeciums) (rxn21662, EC 2.4.1.129)
Consumed in:
- 3 H2O + 2 a peptidoglycan dimer (E. faeciums) <=> 4 D-Alanine + Bactoprenyl diphosphate + a peptidoglycan with D,D cross-link (E. faecium) (rxn21663, EC 3.4.16.4)
- 2 a peptidoglycan dimer (E. faeciums) <=> D-Alanine + a peptidoglycan with D,D cross-link (E. faecium) (rxn45479)